Equation: L-enduracididine + 2-oxoglutarate + O2 = (3S)-3-hydroxy-L-enduracididine + succinate + CO2
Left side:
- L-enduracididine [L-enduracididine(1+)]: CHEBI:73936; formula C6H13N4O2, charge 1; SMILES [NH2+]=C1NC[C@@H](C[C@H]([NH3+])C(=O)[O-])N1
- 2-oxoglutarate [2-oxoglutarate(2−)]: CHEBI:16810; formula C5H4O5, charge -2; SMILES O=C([O-])CCC(=O)C(=O)[O-]
- O2 [dioxygen]: CHEBI:15379; formula O2, charge 0; SMILES O=O
Right side:
- (3S)-3-hydroxy-L-enduracididine [(3S)-3-hydroxy-L-enduracididine(1+)]: CHEBI:73937; formula C6H13N4O3, charge 1; SMILES [NH2+]=C1NC[C@@H]([C@H](O)[C@H]([NH3+])C(=O)[O-])N1
- succinate [succinate(2−)]: CHEBI:30031; formula C4H4O4, charge -2; SMILES O=C([O-])CCC(=O)[O-]
- CO2 [carbon dioxide]: CHEBI:16526; formula CO2, charge 0; SMILES O=C=O
Reaction SMILES (left to right): [H][C@@]1(C[C@H]([NH3+])C(=O)[O-])CNC(=[NH2+])N1.O=C([O-])CCC(=O)C(=O)[O-].O=O>>[H][C@@]1([C@H](O)[C@H]([NH3+])C(=O)[O-])CNC(=[NH2+])N1.O=C([O-])CCC(=O)[O-].O=C=O
Status: approved, chemically balanced.

Enzymes curated in Swiss-Prot (1 proteins, 1 organisms):
- Streptomyces hygroscopicus: mppO (Q643C1; experimental; PMID:16298295)

Literature: PMID:16723579, PMID:16298295

Enzyme classification: EC 1.14.11.40, enduracididine beta-hydroxylase
Cross-references: MetaCyc RXN-14541; KEGG R10413
Rhea entry RHEA:36603.
